Organism: Homo sapiens
Source: HumanCyc (gene list; steps from MetaCyc)

Reactions in order:
1. D-glucose + ATP => ADP + H+ + D-glucose-6-phosphate (EC 2.7.1.1)
   enzyme: glucose phosphorylase, encoded by GCK; evidence: experimental, PMID 8325892. Note: In vertebrates there are four distinct isoenzymes of hexokinase designated hexokinase-1, hexokinase-2, hexokinase-3 and glucokinase. Hexokinase 1 to 3 are 100 kDa proteins thought to have arisen through duplication and tandem fusion of an ancestral hexokinase gene encoding a 50 kDa protein [PMID 12756287]. These enzymes catalyze the phosphorylation of glucose to glucose-6-phosphate [PMID 1637300]. Unlike hexokinases 1 to 3, glucokinase also known as hexokinase 4, is a 50 kDa enzyme. The G-10187 gene encoding the enzyme was shown to exist as a single copy containing 12 exons, including two tissue-specific first exons (one active in islet β-cells and the other active in liver) and one optional cassette exon which was expressed as a minor form in the liver [PMID 1354840]. Glucokinase catalyzes the initial step in utilization of glucose by both pancreatic β-cells and liver. It is also a major component of glucose sensing in pancreatic islet β-cells,which controls insulin secretion [PMID 12101177]. The role of hepatic glucokinase is to provide G-6-P for the synthesis of glycogen [PMID 16403021]. Pancreatic glucokinase is involved in the modulation of insulin secretion [PMID 8227324]. Alternative promoter usage enables the glucokinase gene to be regulated by insulin in the liver and glucose in the β-cell [PMID 2550428]. This facilitates a crucial feedback loop for maintaining glucose homeostasis that is subject to allosteric regulation. Glucokinase has a very large Km for glucose, ensuring that the enzyme is active only when glucose is abundant. Purified rat glucokinase preferred the α-anomer of D-glucose with significantly lower Km values and higher Vmax [PMID 3902008]. Similarly, glucokinase has a higher affinity for α-D-mannose than for β-D-mannose [PMID 6317500]. Maturity-onset diabetes of the young type II (MODY2) is a form of diabetes caused by defects in GCK function in both liver and pancreatic β cell as opposed to MODY, an autosomal dominant disease which begins in early life and is characterized by a defect in insulin secretion [PMID 11237213][PMID 12442280][PMID 8325892]. Familial hyperinsulinemic hypoglycemia type 3 (HHF3) also known as persistent hyperinsulinemic hypoglycemia of infancy (PHHI) or congenital hyperinsulinism is also caused by defects in GCK. It is the most common cause of persistent hypoglycemia in infancy which can cause brain damage if not treated early [PMID 9435328].
   enzyme: glucose phosphorylase, encoded by HK2; located in mitochondrial outer membrane; evidence: experimental, PMID 21177945. Note: In vertebrates there are four distinct isoenzymes of hexokinase designated hexokinase-1, hexokinase-2, hexokinase-3 and glucokinase. Hexokinase 1 to 3 are 100 kDa proteins thought to have arisen through duplication and tandem fusion of an ancestral hexokinase gene encoding a 50 kDa protein [PMID 12756287]. These enzymes catalyze the phosphorylation of glucose to glucose-6-phosphate [PMID 1637300]. This is the muscle isoform of the enzyme. It is a monomeric allosteric enzyme inhibited by its product. There are variations in HK2 activity in non-insulin dependent diabetes but this does not contribute to the disease [PMID 8786021]. In rapidly dividing tumor cells, HK2 has been found to be highly expressed and bound to the outer mitochondrial membrane, which may attribute a role for the enzyme to the aberrant metabolism of cancer progression [PMID 7622509].
   enzyme: glucose phosphorylase, encoded by HK1; located in membrane; evidence: experimental, PMID 1637300. Note: In vertebrates there are four distinct isoenzymes of hexokinase designated hexokinase-1, hexokinase-2, hexokinase-3 and glucokinase. Hexokinase 1 to 3 are 100 kDa proteins thought to have arisen through duplication and tandem fusion of an ancestral hexokinase gene encoding a 50 kDa protein [PMID 12756287]. These enzymes catalyze the phosphorylation of glucose to glucose-6-phosphate [PMID 1637300]. Hexokinase 1 and 2 can bind to mitochondria and protect against apoptosis [PMID 9281318][PMID 11751859]. Hexokinase 1 is ubiquitiously expressed and is the only isoform found in the brain [PMID 9493266]. It is also the predominant form of hexokinase found in erythrocytes [PMID 9414310]. It is a monomeric allosteric enzyme inhibited by its product. Defects in HK1 are the cause of hexokinase deficiency, a rare autosomal recessive disease with nonspherocytic hemolytic anemia [PMID 9028305].
   enzyme: glucose phosphoyrlase, encoded by HK3; located in membrane; evidence: experimental, PMID 21072205. Note: In vertebrates there are four distinct isoenzymes of hexokinase designated hexokinase-1, hexokinase-2, hexokinase-3 and glucokinase. Hexokinase 1 to 3 are 100 kDa proteins thought to have arisen through duplication and tandem fusion of an ancestral hexokinase gene encoding a 50 kDa protein [PMID 12756287]. These enzymes catalyze the phosphorylation of glucose to glucose-6-phosphate [PMID 1637300]. Hexokinase is a monomeric allosteric enzyme inhibited by its product. The carboxy terminal domain has catalytic activity [PMID 8717435]. Unlike hexokinase1 and 2, hexokinase 3 does not bind to mitochondria [PMID 21072205]. It is highly expressed in lung, liver and kidney [PMID 12756287].
2. α-D-glucose 6-phosphate <=> α-D-glucose 1-phosphate (EC 5.4.2.2)
   enzyme: phosphoglucomutase, encoded by PGM2; activated by Mg2+ (allosteric); evidence: experimental, PMID 2533352. Note: Phosphoglucomutase is a phosphotransferase that functions in both glycolysis and gluconeogenesis by catalyzing the transfer of phosphate between the 1- and 6- positions of glucose. The enzyme participates in a number of metabolic pathways in the cell. There are two alleles in humans - phosphoglucomutase-1 and phosphoglucomutase-2, both of which are monomeric enzymes with a molecular weight of about 60 kDa. In most cell types the PGM1 isozyme predominates, representing about 90 % of the total PGM activity, except in red cells where PGM2 is a major isoenzyme. Both forms have been purified from red blood cells and placenta [PMID 2533352][PMID 2149596]. Characterization of the purified proteins showed that while PGM1 is a "true" phosphoglucomutase, being specific to mutate glucose monophosphates, PGM2 displays both phosphoribomutase and glucose 1,6-bisphosphate synthetic activities [PMID 2533352, 2149596].
   enzyme: phosphoglucomutase, encoded by PGM1; activated by Mg2+ (allosteric); located in cytoplasm; evidence: experimental, PMID 2533352. Note: Phosphoglucomutase is a phosphotransferase that functions in both glycolysis and gluconeogenesis by catalyzing the transfer of phosphate between the 1- and 6- positions of glucose. The enzyme participates in a number of metabolic pathways in the cell. There are two alleles in humans - phosphoglucomutase-1 and phosphoglucomutase-2, both of which are monomeric enzymes with a molecular weight of about 60 kDa. In most cell types the PGM1 isozyme predominates, representing about 90 % of the total PGM activity, except in red cells where PGM2 is a major isoenzyme. Both forms have been purified from red blood cells and placenta [PMID 2533352][PMID 2149596]. Characterization of the purified proteins showed that while PGM1 is a "true" phosphoglucomutase, being specific to mutate glucose monophosphates, PGM2 displays both phosphoribomutase and glucose 1,6-bisphosphate synthetic activities [PMID 2533352, 2149596].
3. α-D-glucose 1-phosphate + H+ + GTP => diphosphate + GDP-α-D-glucose (EC 2.7.7.34)
   enzyme: glucose-1-phosphate guanylyltransferase, gene not recorded; inhibited by α-D-mannose 1-phosphate (competitive); evidence: experimental, PMID 6034677. Note: Mast cell tumors were shown to contain a MONOMER-13386 activity that was distinct from a glucose-1-phosphate uridylyltransferase activity that was also characterized from the same tissue [PMID 6034677]. The fraction containing the enzyme activity was partially purified on DEAE-cellulose, and characterized. The enzyme was specific to GTP, and was also able to catalyze, to a lesser extent, the formation of GDP-α-D-mannose from GTP and α-D-mannose 1-phosphate. The later had an inhibitory effect on synthesis of GDP-α-D-glucose [PMID 6034677].

Genes (7): GCK, HK2, HK1, HK3, PGM2, PGM1, HKDC1

The pathway described above is: GDP-glucose biosynthesis II

Identifier: PWY-5661-1
Pathway class: II
Evidence in the reference record: computational
